Organism: Bos taurus
Type: enzyme
EC: 7.1.1.1
General function: Energy production and conversion
Specific function: The transhydrogenation between NADH and NADP is coupled to respiration and ATP hydrolysis and functions as a proton pump across the membrane.

Reactions
NAD + NADPH => NADP + NADH

Associated metabolites
NADP; NADPH; NAD; NADH

Protein: NAD(P) transhydrogenase, mitochondrial (gene NNT, UniProt P11024, BMDBP01001)